# sms-1, Protein SMS-1 (Caenorhabditis elegans)

Lipid-related gene in the LIPID MAPS Proteome Database (LMP007792). Gene ID 178072. UniProt Q9U3D4, H2L2K5.

Synonyms: CELE_H21P03.3
Catalytic Activity: A ceramide + a phosphatidylcholine = a sphingomyelin + a 1,2-diacyl-sn-glycerol. {ECO:0000269 PubMed:14685263}.
Function: Sphingomyelin synthases synthesize the sphingolipid, sphingomyelin, through transfer of the phosphatidyl head group, phosphatidylcholine, on to the primary hydroxyl of ceramide. The reaction is bidirectional depending on the respective levels of the sphingolipid and ceramide. {ECO:0000269 PubMed:14685263}.
Pathway: Lipid metabolism; sphingolipid metabolism. {ECO:0000269 PubMed:14685263}.
Similarity: Belongs to the sphingomyelin synthase family. {ECO:0000305}.
Subcellular Location: Golgi apparatus membrane {ECO:0000250}; Multi-pass membrane protein {ECO:0000250}.
Reactome pathways: Metabolism; Metabolism of lipids and lipoproteins; Sphingolipid de novo biosynthesis; Sphingolipid metabolism
GO function: ceramide cholinephosphotransferase activity (ISS); sphingomyelin synthase activity (IEA)
GO process: sphingomyelin biosynthetic process (ISS)
GO component: integral component of Golgi membrane (ISS)
Domains: Sphingomyelin synthase-like domain